Compound: 2-Amino-4-oxo-4-alpha-hydroxy-6-(erythro-1',2',3'-Tri-hydroxypropyl)-5,6,7,8-tetrahydroxypterin
KEGG compound C05252

Properties:
Formula: C9H15N5O8
Exact mass: 321.0921
Mol weight: 321.2441

Cross-references:
PubChem: 7640
ChEBI: 28155
NIKKAJI: J2.755.075D
